Drug: Tavapadon (USAN/INN)
KEGG drug D11431

## Properties
* Formula: C19H16F3N3O3
* Exact mass: 391.1144
* Mol weight: 391.34

## Efficacy
* Antiparkinsonian, Dementia therapeutic agent, Dopamine receptor agonist

## Targets
* DRD1
* DRD5

## Pathways of the targets
* Neuroactive ligand-receptor interaction (hsa04080)
* Dopaminergic synapse (hsa04728)

## Classification
* Target-based classification of drugs > G Protein-coupled receptors > Rhodopsin family > Dopamine > DRD1
* Target-based classification of drugs > G Protein-coupled receptors > Rhodopsin family > Dopamine > DRD5

## Comment
* Treatment of Parkinson's disease, cognitive impairment, apathy in Alzheimer's disease

## Cross-references
* CAS: 1643489-24-0
* PubChem: 384585408
* PDB-CCD: 86W[PDBj]
